A compound

## Properties
  Formula: C2H3O2R

## Reactions
  Alditol + NAD+ <=> this compound + NADH + H+ (R02819, EC 1.1.1.21)
  Alditol + NADP+ <=> this compound + NADPH + H+ (R02820, EC 1.1.1.21)
  Alditol + Oxygen <=> this compound + Hydrogen peroxide (R11618, EC 1.1.3.41)

This compound is Aldose.
KEGG compound C01370

## Comment
  Generic compound in reaction hierarchy

## Cross-references
  PubChem: 4568
